One subsystem of Published model T_Maritima, a genome-scale metabolic model of Thermotoga maritima MSB8: 8 reactions and 8 genes.
The model file names no subsystems; reactions are grouped by the subsystem or pathway that their identifiers have in BiGG, VMH, KEGG or MetaCyc, so a group may be only a fragment of its pathway.

1. aspartate kinase, EC 2.7.2.4
   L-Aspartate + ATP <=> 4-Phospho-L-aspartate + ADP  (cytoplasm)
   Genes: TM_1518 or TM_0547

2. aspartate-semialdehyde dehydrogenase, EC 1.2.1.11
   L-Aspartate 4-semialdehyde + NADP+ + Phosphate <=> 4-Phospho-L-aspartate + H+ + NADPH  (cytoplasm)
   Genes: TM_1523

3. diaminopimelate epimerase, EC 5.1.1.7
   LL-2,6-Diaminoheptanedioate <=> meso-2,6-Diaminoheptanedioate  (cytoplasm)
   Genes: TM_1522

4. diaminopimelate decarboxylase, EC 4.1.1.20
   meso-2,6-Diaminoheptanedioate + H+ => CO2 + L-Lysine  (cytoplasm)
   Genes: TM_1517

5. homoserine dehydrogenase (NADPH), EC 1.1.1.3
   L-Homoserine + NADP+ <=> L-Aspartate 4-semialdehyde + H+ + NADPH  (cytoplasm)
   Genes: TM_0547

6. dihydrodipicolinate synthase
   L-Aspartate 4-semialdehyde + Pyruvate => 2,3-Dihydrodipicolinate + 2 H2O + H+  (cytoplasm)
   Genes: TM_1521

7. homoserine kinase, EC 2.7.1.39
   ATP + L-Homoserine => ADP + H+ + O-Phospho-L-homoserine  (cytoplasm)
   Genes: TM_0545

8. threonine synthase, EC 4.2.3.1
   H2O + O-Phospho-L-homoserine => Phosphate + L-Threonine  (cytoplasm)
   Genes: TM_0546

Genes: TM_1523, TM_1518, TM_0547, TM_1517, TM_1522, TM_1521, TM_0545, TM_0546

Subsystem: Threonine and Lysine Metabolism